Example of pathway optimization for terpenoid production in Nicotiana benthamiana
Metabolic engineering in Nicotiana benthamiana. Karim Farmanpour Kalalagh, et al. aBIOTECH. 2025 Dec;6(4). PMC12647474, F5

Example of pathway optimization for terpenoid production in Nicotiana benthamiana. DMAPP, Dimethylallyl pyrophosphate (Dimethylallyl diphosphate); DTS, Diterpene synthase; FPS, Farnesyl pyrophosphate synthase (Farnesyl diphosphate synthase); GGPP, Geranylgeranyl pyrophosphate (Geranylgeranyl diphosphate); GGPS, Geranylgeranyl pyrophosphate synthase (Geranylgeranyl diphosphate synthase); GPP, Geranyl pyrophosphate (Geranyl diphosphate); GPS, Geranyl pyrophosphate synthase (Geranyl diphosphate synthase); HMGR, 3-Hydroxy-3-methylglutaryl-CoA reductase; IPP, Isopentenyl pyrophosphate (Isopentenyl diphosphate); MEP, Methylerythritol 4-phosphate; MEV, Mevalonate; MTS, Monoterpene synthase; STS, Sesquiterpene synthase
